# 9alpha-Copalyl diphosphate <=> Aphidicol-15-ene
KEGG reaction R06315

Equation:
9alpha-Copalyl diphosphate <=> Aphidicol-15-ene

Compounds:
  Aphidicol-15-ene (C11892, C20H32)
  9alpha-Copalyl diphosphate (C11902, C20H36O7P2)

Substrate-product pairs:
  Aphidicol-15-ene / 9alpha-Copalyl diphosphate (RC02058)

Orthologs:
  aphidicolan-16beta-ol synthase/syn-copalyl-diphosphate synthase (ACS, K12928)

Comment:
  Aphidicolan-16beta-ol synthase, ACS
  unclear reaction
